Drug: Fentanyl hydrochloride (JAN)
KEGG drug D10811
Also called: Ionsys (TN)

[Properties]
  Formula: C22H28N2O. HCl
  Exact mass: 372.1968
  Mol weight: 372.9315

[Efficacy]
  Analgesic (narcotic), Opioid receptor agonist

[Targets]
  OPRM1

[Pathways of the targets]
  Neuroactive ligand-receptor interaction (hsa04080)

[Metabolism]
  Enzyme: CYP3A4

[Interactions]
  Drug interaction

[Class]
  Neuropsychiatric agent
  DG02030  Anesthetics
  DG02027  General anesthetics
  DG02026  Opioid anesthetics
  DG01564  Opioid receptor agonist
  DG01563  mu-Opioid receptor agonist
  Analgesic
  DG01984  Opioid analgesics
  Metabolizing enzyme substrate
  DG01633  CYP3A/CYP3A4 substrate
  DG02913  CYP3A4 substrate

[Classification]
  Anatomical Therapeutic Chemical (ATC) classification > N NERVOUS SYSTEM > N01 ANESTHETICS > N01A ANESTHETICS, GENERAL > N01AH Opioid anesthetics > N01AH01 Fentanyl
  Anatomical Therapeutic Chemical (ATC) classification > N NERVOUS SYSTEM > N02 ANALGESICS > N02A OPIOIDS > N02AB Phenylpiperidine derivatives > N02AB03 Fentanyl
  Drug groups > Neuropsychiatric agent > DG02030  Anesthetics > DG02027  General anesthetics > DG02026  Opioid anesthetics > DG00791  Fentanyl
  Drug groups > Neuropsychiatric agent > DG01564  Opioid receptor agonist > DG01563  mu-Opioid receptor agonist > DG00791  Fentanyl
  Drug groups > Analgesic > DG01984  Opioid analgesics > DG00791  Fentanyl
  Drug groups > Metabolizing enzyme substrate > DG01633  CYP3A/CYP3A4 substrate > DG02913  CYP3A4 substrate > DG00791  Fentanyl
  Target-based classification of drugs > G Protein-coupled receptors > Rhodopsin family > Opioid > OPRM1
  New drug approvals in Europe [br08329.html] > European public assessment reports (EPAR) authorised medicine
  Drug metabolizing enzymes and transporters [br08309.html] > Drug metabolizing enzymes

[Comment]
  ATC code: N01AH01 N02AB03
  Chemical structure group: DG00791
  Product (DG00791): D00320<JP/US> D01399<JP/US>

[Cross-references]
  CAS: 1443-54-5
  PubChem: 319075071
